Conducting the G-protein Coupled Receptor (GPCR) Signaling Symphony in Cardiovascular Diseases: New Therapeutic Approaches
Conducting the G-protein Coupled Receptor (GPCR) Signaling Symphony in Cardiovascular Diseases: New Therapeutic Approaches. Stephen L. Belmonte, et al. Drug Discov Today Dis Models. ;9(3):e85-e90. PMC3496286, Figure 1

Epinephrine and norepinephrine enhance myocardial contractility, heart rate, and apoptosis through Gαs-coupled signaling pathways in heart (black arrows). Furthermore, these catecholamines can activate an anti-apoptotic cascade independent of Gαs (green arrows). Putative biased ligands induce cardioprotection by exclusively promoting the G protein coupled receptor kinase (GRK) and β-arrestin-mediated pathway (green arrows).
